IZH2 (SGD:S000005362)
Organism: Saccharomyces cerevisiae S288C
Type: Gene Ontology causal activity model

Annotated activities:
- IZH2 acts in intracellular zinc ion homeostasis [mutant phenotype: PMID 15060275]
- IZH2 acts in response to toxic substance [mutant phenotype: PMID 15664187]
- IZH2 acts in negative regulation of transcription by RNA polymerase II [direct assay: PMID 18625204]
- IZH2 has protein binding [physical interaction: PMID 15664187]
Other statements:
- IZH2 (located in fungal-type vacuole) [high throughput direct assay: PMID 26928762]
- IZH2 (located in plasma membrane) [direct assay: PMID 15664187]